Organism: Homo sapiens
Source: ICELLNET, subfamily

Members (21):
- IL18, IL18R1, IL18RAP, IL1A, IL1B, IL1F10, IL1R1, IL1R2, IL1RAP, IL1RAPL1, IL1RAPL2, IL1RL1, IL1RL2, IL1RN, IL33, IL36A, IL36B, IL36G, IL36RN, IL37, SIGIRR

Category: IL1 family